Pathway figure: Redox Mechanisms in Neurodegeneration: From Disease Outcomes to Therapeutic Opportunities
Paper: Redox Mechanisms in Neurodegeneration: From Disease Outcomes to Therapeutic Opportunities. Juan I. Sbodio, et al. Antioxid Redox Signal. 2019 Apr 10;30(11):1450-1499. PMC6393771, F13
Possible Homo sapiens genes, matched automatically to the figure's text: VIT, CADM1, ACSM3

Caption: Aberrant transsulfuration and transmethylation pathway in ASD. The reverse transsulfuration pathway and the transmethylation pathway intersect at the metabolite homocysteine. Compared to normal individuals, the levels of several metabolites in these pathways are altered in ASD (indicated by red arrows). The levels of the major antioxidants, glutathione (GSH) and cysteine, are decreased in ASD, in addition to vitamin B12 and SAM. The ratio of S-adenosylmethionine to S-adenosylhomocysteine (SAM/SAH) is decreased, which could alter epigenetic patterns. ASD, autism spectrum disorders; SAM, S-adenosylmethionine. Color images are available online.
